Protein-N-acetyl-D-glucosamine-L-thr (cpd27945) in ModelSEED biochemistry

formula C12H21N2O7R2, charge 1; SMILES *[NH2+][C@H](C(*)=O)[C@@H](C)O[C@@H]1O[C@H](CO)[C@@H](O)[C@H](O)[C@H]1NC(C)=O

Synonyms: O-(N-acetyl-beta-D-glucosaminyl)-L-threonine residue; [protein]-3-O-(N-acetyl-D-glucosaminyl)-L-threonine; an N-acetyl-beta-D-glucosaminyl-L-threonine-[protein]

MetaCyc Protein-N-acetyl-D-glucosamine-L-thr; ChEBI 90840

Formed in:
- UDP-N-acetylglucosamine + Proteins-L-Threonines <=> UDP + H+ + Protein-N-acetyl-D-glucosamine-L-thr (rxn22216, EC 2.4.1.255)
Consumed in:
- H2O + Protein-N-acetyl-D-glucosamine-L-thr <=> N-acetyl-alpha-D-glucosamine + Proteins-L-Threonines (rxn22217, EC 3.2.1.169)
- H2O + Protein-N-acetyl-D-glucosamine-L-thr <=> N-Acetyl-D-glucosamine + Proteins-L-Threonines (rxn57440)